EC 2.4.1.68: glycoprotein 6-alpha-L-fucosyltransferase

Other names: GDP-fucose--glycoprotein fucosyltransferase; GDP-L-Fuc:N-acetyl-beta-D-glucosaminide alpha(1->6)fucosyltransferase; GDP-L-fucose-glycoprotein fucosyltransferase; glycoprotein fucosyltransferase; guanosine diphosphofucose-glycoprotein fucosyltransferase
Class: Transferases (EC 2.-.-.-) > Glycosyltransferases (EC 2.4.-.-) > Hexosyltransferases (EC 2.4.1.-)
Reaction catalysed:
- N(4)-{beta-D-GlcNAc-(1->2)-alpha-D-Man-(1->3)-[beta-D-GlcNAc-(1->2)-alpha-D-Man-(1->6)]-beta-D-Man-(1->4)-beta-D-GlcNAc-(1->4)-beta-D-GlcNAc}-L-asparaginyl-[protein] + GDP-beta-L-fucose = an N(4)-{beta-D-GlcNAc-(1->2)-alpha-D-Man-(1->3)-[beta-D-GlcNAc-(1->2)-alpha-D-Man-(1->6)]-beta-D-Man-(1->4)-beta-D-GlcNAc-(1->4)-[alpha-L-Fuc-(1->6)]-beta-D-GlcNAc}-L-asparaginyl-[protein] + GDP + H(+)
Rhea reactions: N(4)-{beta-D-GlcNAc-(1->2)-alpha-D-Man-(1->3)-[beta-D-GlcNAc-(1->2)-alpha-D-Man-(1->6)]-beta-D-Man-(1->4)-beta-D-GlcNAc-(1->4)-beta-D-GlcNAc}-L-asparaginyl-[protein] + GDP-beta-L-fucose = an N(4)-{beta-D-GlcNAc-(1->2)-alpha-D-Man-(1->3)-[beta-D-GlcNAc-(1->2)-alpha-D-Man-(1->6)]-beta-D-Man-(1->4)-beta-D-GlcNAc-(1->4)-[alpha-L-Fuc-(1->6)]-beta-D-GlcNAc}-L-asparaginyl-[protein] + GDP + H(+) (RHEA:12985)
Comments:
- Catalyzes a reaction similar to that of EC 2.4.1.214, but transfers the L-fucosyl group from GDP-beta-L-fucose to form an alpha-1,6-linkage rather than an alpha-1,3-linkage.
Cofactors recorded on its proteins: Mg(2+) (3), Ca(2+) (2), Mn(2+) (1)
Pathways recorded on its proteins:
- Protein modification; protein glycosylation (12)

Swiss-Prot proteins (12 in 12 organisms):
- Anopheles gambiae (African malaria mosquito): FucT6 (Q7PYD8)
- Bos taurus (Bovine): FUT8 (Q9N0W2)
- Caenorhabditis elegans: fut-8 (G5EFE7)
- Canis lupus familiaris (Dog) (Canis familiaris): FUT8 (Q659X0)
- Drosophila melanogaster (Fruit fly): FucT6 (Q9VYV5)
- Homo sapiens (Human): FUT8 (Q9BYC5)
- Mus musculus (Mouse): Fut8 (Q9WTS2)
- Pan troglodytes (Chimpanzee): FUT8 (Q6EV77)
- Pongo abelii (Sumatran orangutan) (Pongo pygmaeus abelii): FUT8 (Q5NVB3)
- Rattus norvegicus (Rat): Fut8 (Q6EV76)
- Sus scrofa (Pig): FUT8 (P79282)
- Xenopus tropicalis (Western clawed frog) (Silurana tropicalis): fut8 (Q6NVP8)
